A compound

Properties
Formula: C5H5N5
Exact mass: 135.0545
Mol weight: 135.13

Reactions
AMP + H2O <=> this compound + D-Ribose 5-phosphate (R00182, EC 3.2.2.4)
AMP + Diphosphate <=> this compound + 5-Phospho-alpha-D-ribose 1-diphosphate (R00190, EC 2.4.2.7, 2.4.2.8)
S-Adenosyl-L-homocysteine + H2O <=> S-Ribosyl-L-homocysteine + this compound (R00194, EC 3.2.2.9)
this compound + H2O <=> Hypoxanthine + Ammonia (R01244, EC 3.5.4.2)
Adenosine + H2O <=> this compound + D-Ribose (R01245, EC 3.2.2.1, 3.2.2.7)
5'-Methylthioadenosine + H2O <=> this compound + 5-Methylthio-D-ribose (R01401, EC 3.2.2.16, 3.2.2.9)
5'-Methylthioadenosine + Orthophosphate <=> this compound + S-Methyl-5-thio-D-ribose 1-phosphate (R01402, EC 2.4.2.28)
Adenosine + Orthophosphate <=> this compound + alpha-D-Ribose 1-phosphate (R01561, EC 2.4.2.1)
Deoxyadenosine + Orthophosphate <=> this compound + 2-Deoxy-D-ribose 1-phosphate (R02557, EC 2.4.2.1)
N6-(Delta2-Isopentenyl)-adenine + H2O + Acceptor <=> this compound + 3-Methyl-2-butenal + Reduced acceptor (R05708, EC 1.5.99.12)
ATP + Dephospho-CoA <=> 2'-(5-Triphosphoribosyl)-3'-dephospho-CoA + this compound (R09675, EC 2.4.2.52)
ATP + Methylphosphonate <=> alpha-D-Ribose 1-methylphosphonate 5-triphosphate + this compound (R10185, EC 2.7.8.37)
S-Adenosyl-L-methionine + tRNA 7-aminomethyl-7-carbaguanine <=> L-Methionine + this compound + Epoxyqueuosine in tRNA (R10220, EC 2.4.99.17)
6-Amino-6-deoxyfutalosine + H2O <=> Dehypoxanthine futalosine + this compound (R10668, EC 3.2.2.30)
AMP + Orthophosphate <=> this compound + D-Ribose 1,5-bisphosphate (R10836, EC 2.4.2.57)
Adenosylhopane + H2O <=> Ribosylhopane + this compound (R11113)
5'-Deoxyadenosine + H2O <=> 5-Deoxy-D-ribose + this compound (R12621, EC 3.2.2.9)
this compound + NAD+ + H2O <=> 8-Hydroxyadenine + NADH + H+ (R12987, EC 1.17.1.4)
this compound + H2O + Oxygen <=> 8-Hydroxyadenine + Hydrogen peroxide (R12989, EC 1.17.3.2)

Pathways
Purine metabolism (map00230)
Zeatin biosynthesis (map00908)
Metabolic pathways (map01100)
Biosynthesis of secondary metabolites (map01110)
Nucleotide metabolism (map01232)

Networks
Purine salvage pathway (nt06027)

Classification
Compounds with biological roles > Nucleic acids > Bases > Purines

This compound is Adenine.
KEGG compound C00147
Also called: 6-Aminopurine

Comment
Same as: D00034

Cross-references
CAS: 73-24-5
PubChem: 3447
ChEBI: 16708
KNApSAcK: C00001490
PDB-CCD: ADE[PDBj]
J-GLOBAL: J5.257D
